MIBiG BGC0001374: thienodolin

Organism: Streptomyces albogriseolus (NCBI taxon 1887)
Biosynthetic class: other
Locus: KU569241.1
Annotation: completeness unknown, quality questionable.

Compounds
thienodolin: C11H7ClN2OS, 249.9968 Da; SMILES NC(=O)C1=CC2=C(NC3=C2C=CC(Cl)=C3)S1; bioactivity: other (plant growth regulation); database ids npatlas:NPA017595, pubchem:442119

Genes, in cluster order
thdK (ANW12111.1; 606 aa, + strand): putative histidine kinase. predicted role: regulatory
thdL (ANW12112.1; 220 aa, + strand): putative response regulator. predicted role: regulatory
thdD (ANW12109.1; 605 aa, + strand): amido transferase. predicted role: biosynthetic, additional; domains GATase_7, Asn_synthase
thdB (ANW12110.1; 153 aa, + strand): putative DNA binding protein
thdC (ANW12113.1; 397 aa, + strand): putative cytochrome P450. predicted role: biosynthetic, additional; domains p450
thdM (ANW12114.1; 238 aa, + strand): hypothetical protein
thdE (ANW12115.1; 274 aa, + strand): putative dehydrogenase/reductase. predicted role: biosynthetic, additional; domain order PKS_KR
thdY (ANW12116.1; 238 aa, + strand): hypothetical protein
thdO (ANW12117.1; 468 aa, + strand): putative FAD-dependent oxidase. predicted role: biosynthetic, additional
thdH (ANW12118.1; 531 aa, + strand): tryptophan 6-halogenase. predicted role: biosynthetic, additional; domains Trp_halogenase
thdF (ANW12119.1; 193 aa, + strand): flavin reductase. predicted role: biosynthetic, additional
thdN (ANW12120.1; 383 aa, + strand): aminotransferase. predicted role: biosynthetic, additional; domain order Aminotran_1_2
thdA (ANW12121.1; 420 aa, + strand): putative Na+/H+ antiporter. predicted role: transport
thdR (ANW12122.1; 318 aa, - strand): putative LysR family transcriptional regulator. predicted role: regulatory

References: PMID 24692213